Reaction: octanoyl-CoA (MNXM1093479) [side 1] + diphosphate (MNXM11) [side 1] + AMP (MNXM728294) [side 1] = ATP (MNXM3) [side 1] + CoA (MNXM727276) [side 1] + octanoate (MNXM750) [side 2]
Mass and charge balanced. Transport between compartments.

The same reaction in each source database:
- ModelSEED: ATP [inside] + CoA [inside] + octanoate [outside] = PPi [inside] + AMP [inside] + H+ [outside] + Octanoyl-CoA [inside]

Names: fatty-acid-CoA ligase (octanoate transport via vectoral Co-A coupling); FACOAL80t2pp; long-chain-fatty-acid--CoA ligase
EC numbers: 6.2.1.3 (long-chain-fatty-acid--CoA ligase)
Source identifiers: ModelSEED rxn08457
MetaNetX MNXR135811
